bithionol
Type: synthetic organic

Targets:
- N-Acylphosphatidylethanolamine-phospholipase D [NAPEPLD] (inhibitor, inhibition; pIC50 5.0; human; PMID 32284327)
- KNa1.1 [Kcnt1] (activator, agonist; pEC50 5.0-6.0; rat; PMID 16876206)